Pathway: 7-cyano-7-deazaguanine biosynthesis
Organism: Aliarcobacter butzleri (strain RM4018) (Arcobacter butzleri)

Class: Purine metabolism

Member: 7-cyano-7-deazaguanine synthase, gene queC (Abu_2061), UniProt A8EWF5, EC 6.3.4.20
  7-carboxy-7-carbaguanine + NH4(+) + 2 ATP => 7-cyano-7-carbaguanine + 2 AMP + 2 diphosphate + 2 H(+) [RHEA:27982]
  7-carboxy-7-carbaguanine + ATP + H(+) => 7-carboxyadenylyl-7-carbaguanine + diphosphate [RHEA:85175]
  7-carboxyadenylyl-7-carbaguanine + NH4(+) => 7-amido-7-carbaguanine + AMP + 2 H(+) [RHEA:85179]
  7-amido-7-carbaguanine + ATP => 7-iminomethyladenylyl-7-carbaguanine + diphosphate [RHEA:85183]
  7-iminomethyladenylyl-7-carbaguanine => 7-cyano-7-carbaguanine + AMP + H(+) [RHEA:85187]
  Cofactors: Zn(2+)
  Function: Catalyzes the ATP-dependent conversion of 7-carboxy-7-deazaguanine (CDG) to 7-cyano-7-deazaguanine (preQ(0)).
  Evidence for the pathway: by sequence model
